Equation: (E)-sinapoyl-CoA + D-glucono-1,5-lactone = 6-O-[(E)-sinapoyl]-D-glucono-1,5-lactone + CoA
Participants:
- (E)-sinapoyl-CoA [sinapoyl-CoA(4−)]: CHEBI:57393; formula C32H42N7O20P3S, charge -4; SMILES COc1cc(/C=C/C(=O)SCCNC(=O)CCNC(=O)[C@H](O)C(C)(C)COP(=O)([O-])OP(=O)([O-])OC[C@H]2O[C@@H](n3cnc4c(N)ncnc43)[C@H](O)[C@@H]2OP(=O)([O-])[O-])cc(OC)c1O
- D-glucono-1,5-lactone: CHEBI:16217; formula C6H10O6, charge 0; SMILES O=C1O[C@H](CO)[C@@H](O)[C@H](O)[C@H]1O
- 6-O-[(E)-sinapoyl]-D-glucono-1,5-lactone [6-O-sinapoyl-D-glucono-1,5-lactone]: CHEBI:60076; formula C17H20O10, charge 0; SMILES COc1cc(/C=C/C(=O)OC[C@H]2OC(=O)[C@H](O)[C@@H](O)[C@@H]2O)cc(OC)c1O
- CoA [coenzyme A(4−)]: CHEBI:57287; formula C21H32N7O16P3S, charge -4; SMILES CC(C)(COP(=O)([O-])OP(=O)([O-])OC[C@H]1O[C@@H](n2cnc3c(N)ncnc32)[C@H](O)[C@@H]1OP(=O)([O-])[O-])[C@@H](O)C(=O)NCCC(=O)NCCS
Reaction SMILES (left to right): COC1=CC(/C=C/C(=O)SCCNC(=O)CCNC(=O)[C@H](O)C(C)(C)COP(=O)([O-])OP(=O)([O-])OC[C@H]2O[C@@H](N3C=NC4=C3N=CN=C4N)[C@H](O)[C@@H]2OP(=O)([O-])[O-])=CC(OC)=C1O.O=C1O[C@H](CO)[C@@H](O)[C@H](O)[C@H]1O>>COC1=CC(/C=C/C(=O)OC[C@H]2OC(=O)[C@H](O)[C@@H](O)[C@@H]2O)=CC(OC)=C1O.CC(C)(COP(=O)([O-])OP(=O)([O-])OC[C@H]1O[C@@H](N2C=NC3=C2N=CN=C3N)[C@H](O)[C@@H]1OP(=O)([O-])[O-])[C@@H](O)C(=O)NCCC(=O)NCCS
Status: approved, chemically balanced.

Enzyme classification: EC 2.3.1.132, glucarolactone O-hydroxycinnamoyltransferase
Gene Ontology function: GO:0047171 glucarolactone O-hydroxycinnamoyltransferase activity
Cross-references: MetaCyc 2.3.1.132-RXN; KEGG R03861
Comment: Published in: Strack, D., Keller, H. and Weissenbock, G. Enzymatic-synthesis of hydroxycinnamic acid-esters of sugar acids and hydroaromatic acids by protein preparations from rye (Secale cereale) primary leaves. J. Plant Physiol. 131 (1987) 61–73.
Rhea entry RHEA:14261.
